hyperxanthone E biosynthesis

Organisms with evidence: not recorded in this copy
Source: MetaCyc

Identifier: PWY-8442
Pathway class: Xanthone Biosynthesis
Expected taxonomic range: Tracheophyta

Reaction steps:
1. reaction without a stored equation (RXN-23784)
2. reaction without a stored equation (RXN-23785)
